Bace1 (MGI:MGI:1346542)
Organism: Mus musculus
Type: Gene Ontology causal activity model

Annotated activities:
- Bace1 has aspartic-type endopeptidase activity [direct assay: PMID 25592972]
- Bace1 has endopeptidase activity [direct assay: PMID 15123597]
- Bace1 acts causally upstream of or within proteolysis [direct assay: PMID 15123597]
- Bace1 acts causally upstream of or within amyloid-beta metabolic process (input App) [direct assay: PMID 25592972]
- Bace1 has protein binding [physical interaction: PMID 15606899]
Other statements:
- Bace1 (located in axon (part of neuron; part of sciatic nerve)) [direct assay: PMID 11740561]
- Bace1 (located in cell surface) [direct assay: PMID 26467158]
- Bace1 (located in cytoplasmic vesicle (part of neuron; part of sciatic nerve)) [direct assay: PMID 11740561]
- Bace1 (located in early endosome) [direct assay: PMID 25592972]
- Bace1 (located in membrane) [direct assay: PMID 15886206]